A biosynthetic gene cluster
Organism: Yersinia frederiksenii ATCC 33641 (NCBI taxon 349966)
Biosynthetic class: NRPS, Type I
Locus: KN150731.1, positions 1728403-1750739
Annotation: completeness unknown, quality questionable.

Genes, in cluster order
- DJ58_4260 (KGA48521.1; 738 aa, - strand): TonB-dependent siderophore receptor family protein. predicted role: transport
- DJ58_4259 (KGA48556.1; 447 aa, + strand): hypothetical protein. predicted role: biosynthetic, additional
- DJ58_4258 (KGA48746.1; 76 aa, + strand): mbtH-like family protein. predicted role: biosynthetic, additional
- DJ58_4257 (KGA48739.1; 2401 aa, + strand): amino acid adenylation domain protein. predicted role: biosynthetic; domain order Condensation_Starter - AMP-binding - PCP - Condensation_DCL - AMP-binding - PCP - Thioesterase
- DJ58_4256 (KGA48642.1; 257 aa, - strand): ABC transporter family protein. predicted role: transport
- DJ58_4255 (KGA48636.1; 347 aa, - strand): fecCD transport family protein. predicted role: transport
- fepD (DJ58_4254, KGA48736.1; 348 aa, - strand): ferric enterobactin transport system permease protein fepD. predicted role: transport
- DJ58_4253 (KGA48519.1; 422 aa, + strand): major Facilitator Superfamily protein. predicted role: transport
- DJ58_4252 (KGA48795.1; 347 aa, - strand): periplasmic binding family protein. predicted role: transport
- DJ58_4251 (KGA48726.1; 390 aa, + strand): isochorismate synthase family protein. predicted role: biosynthetic; domains EntC; EC 5.4.4.2
- DJ58_4250 (KGA48878.1; 544 aa, + strand): (2,3-dihydroxybenzoyl)adenylate synthase. predicted role: biosynthetic, additional; domain order AMP-binding; EC 2.7.7.58
- entB (DJ58_4249, KGA48837.1; 302 aa, + strand): isochorismatase. predicted role: biosynthetic, additional; domain order PP-binding; EC 3.3.2.1
- DJ58_4248 (KGA48900.1; 251 aa, + strand): 2,3-dihydro-2,3-dihydroxybenzoate dehydrogenase. predicted role: biosynthetic; domain order PKS_KR; EC 1.3.1.28

References: PMID 34603680

This cluster makes frederiksenibactin (MIBiG BGC0002413).

Compounds
- frederiksenibactin: SMILES NCCCC[C@H](NC(=O)C1=C(O)C(O)=CC=C1)C(=O)N[C@@H](COC(=O)[C@H](COC(=O)[C@H](CO)NC(=O)[C@H](CCCCN)NC(=O)C1=C(O)C(O)=CC=C1)NC(=O)[C@H](CCCCN)NC(=O)C1=C(O)C(O)=CC=C1)C(=O)O; database ids npatlas:NPA033076